Genomic mutations and PD-1 signal inhibitors
Cancer immunotherapies targeting the PD-1 signaling pathway. Yoshiko Iwai, et al. J Biomed Sci. 2017;24:26. PMC5381059, F3

Genomic mutations and PD-1 signal inhibitors. (1) Genetic mutations in cancer cells create neo-antigens. (2) Neo-antigens are expressed on the surface of the cancer cells. (3) Recognition of a neo-antigen as a foreign body by an APC induces a T-cell response, and (4) consequently activates T cells and B cells. (5) Activated T cells release IFN-γ. (6) A cancer cell that is exposed to IFN-γ expresses PD-L1, thereby establishing an acquired immune resistance. In this particular tumor microenvironment, PD-1 signal inhibitors appear to be effective; thus, genome-wide mutation analysis (i.e., Mutanome) of cancer cells using next-generation sequencing technology and diversity analysis of the T-cell or B-cell repertoire (i.e., Immunome) are valuable next strategies for identifying predictive biomarkers []. APC, antigen-presenting cell

Candidate Homo sapiens genes, from OCR of the figure and alias matching: PDCD1, CD274, APC
